hsa-miR-765
Homo sapiens, miRTarBase

Content: experimentally tested microRNA to target interactions; genes are those of the organism named

Repressed targets with strong evidence (8):
- HNF4A (hepatocyte nuclear factor 4 alpha): Luciferase reporter assay (site cuaagggccacaucccacugcca); PMID 22232426
- BATF2 (basic leucine zipper ATF-like transcription factor 2): Luciferase reporter assay, Western blotting, qRT-PCR, Flow cytometry; PMID 32166887
- BMP6 (bone morphogenetic protein 6): Luciferase reporter assay, Western blotting, qRT-PCR; PMID 32059748
- HES1 (hes family bHLH transcription factor 1): Luciferase reporter assay, qRT-PCR, Western blot; PMID 27508032
- INPP4B (inositol polyphosphate-4-phosphatase type II B): Luciferase reporter assay, Western blot; PMID 27062697
- NTRK3 (neurotrophic receptor tyrosine kinase 3): Luciferase reporter assay (site GGUUGCCCCUUCUUCCCUCCAAUCAUCACUGUGC, GGUUGCCCCUUCUUCCCUCCAGUCAUCACUGUGC ); PMID 19370765
- EMP3 (epithelial membrane protein 3 (MAM blood group)): Luciferase reporter assay, qRT-PCR, Western blot; PMID 26398721
- BRD4 (bromodomain containing 4): ELISA, Luciferase reporter assay, qRT-PCR, Western blotting (site UUUUAAUUCUCUCUUCUCCUCCA); PMID 33686960

Weak evidence from HITS-CLIP, PMID 19536157 (2):
- CSGALNACT1 (chondroitin sulfate N-acetylgalactosaminyltransferase 1)
- CBLB (Cbl proto-oncogene B)

Weak evidence from HITS-CLIP, PMID 23313552 (4):
BRMS1L, NDEL1, NEGR1, XPO6

Weak evidence from HITS-CLIP, PMID 23824327 (6):
CRISPLD2, POLG, CYLD, PIP4K2A, GABRB2, CDK12

Weak evidence from HITS-CLIP, PMID 27418678 (1):
- P3H2 (prolyl 3-hydroxylase 2)

Weak evidence from PAR-CLIP, PMID 20371350 (36):
ARPC3 CACNG7 CDC50B CELSR2 CPE CPNE2 CRMP1 CSF1 DBNDD2 FN3K GRIN2D GRWD1 HES6 HIPK1 IQSEC3 LCE1B LINGO1 LRRC3C NFIX NKAP PCSK9 PEG10 PRELP RAB6C RAP1GAP2
RGS19 RPH3A RPP25 RUNX3 SAMD4B THRA TMEM184A TRIM67 UNC119B VASN VPS37D

Weak evidence from PAR-CLIP, PMID 21572407 (7):
- MTHFR (methylenetetrahydrofolate reductase)
- RAB34 (RAB34, member RAS oncogene family)
- EIF5A (eukaryotic translation initiation factor 5A)
- BMPR1A (bone morphogenetic protein receptor type 1A)
- CCNG1 (cyclin G1)
- EIF5AL1 (eukaryotic translation initiation factor 5A like 1)
- ORC4 (origin recognition complex subunit 4)

Weak evidence from PAR-CLIP, PMID 22012620 (3):
TMEM86A, EDA2R, CNNM2

Weak evidence from PAR-CLIP, PMID 22100165 (6):
BEST3, CCND3, CTIF, FAM168A, LUZP1, PLCG1

Weak evidence from PAR-CLIP, PMID 22291592 (2):
TMEM231, RGS6

Weak evidence from PAR-CLIP, PMID 23446348 (11):
- PYCARD (PYD and CARD domain containing)
- CDK2 (cyclin dependent kinase 2)
- NRF1 (nuclear respiratory factor 1)
- PSD3 (pleckstrin and Sec7 domain containing 3)
- NIPAL3 (NIPA like domain containing 3)
- RTL8A (retrotransposon Gag like 8A)
- UBE2D3 (ubiquitin conjugating enzyme E2 D3)
- ZNF529 (zinc finger protein 529)
- TMEM167A (transmembrane protein 167A)
- POLR2F (RNA polymerase II, I and III subunit F)
- SLC25A37 (solute carrier family 25 member 37)

Weak evidence from PAR-CLIP, PMID 23592263 (193):
TSPYL4, TOB2, CIAPIN1, CS, DDX11, CTDSP2, PEDS1-UBE2V1, PFKFB3, LBX1, P2RY2, ARHGAP31, SEH1L, KIF5A, CES2, ANKRD40, CCND2, NLGN2, ASB1, IRX2-DT, DLX2, PPP2R2B, ZBTB45, RAB2A, PACSIN1, GXYLT2,
ZNF17, CYP2W1, REG4, LETMD1, SUPT16H, MBD6, VASH1, GLI4, PRRC2A, SLC4A2, SP2, SORCS2, WRN, MEX3A, PRRC2B, SH3RF1, FOSL1, GATAD2B, WNT7B, MYO1C, MGAT5, FKBP5, SLITRK5, TIGD5, KCND1,
AMER1, SLC26A9, MBD4, SUGT1, PHB2, TRAF1, CALR, HOXB5, RECK, USB1, PDE4A, SLC7A5, VPS37B, SOX11, E2F3, PTGR3, GATAD2A, CLPSL1, CASKIN1, MPDU1, GABPB1, SPATA6, SYT7, CDCA8, PRSS45P,
HBP1, PISD, AIP, ABCC6, NLRP2, PEDS1, URM1, WFIKKN2, GP5, ATXN7L3, ZNF710, PSMD3, BRSK1, BTRC, UPK3BL1, PSMD11, GATA6, YWHAE, ARRB1, TULP1, AOC3, BBC3, ZNF689, HIRIP3, TEX261,
CERS1, THEM6, RBM8A, ZMAT5, FOXC1, NXN, STARD3, BICDL1, MRPL18, PLEKHM3, CSTF2, C1RL, CDC42SE1, ZNF212, TPM3, MAT2A, HDAC5, RAB2B, ITM2C, SACK1H, MIGA2, CANX, USP22, PHF12, NAV2,
SMYD1, NUAK2, SLC35H1, DPF1, ARHGDIA, NAA50, KBTBD3, ASTN2, EPB41L1, KSR2, HEYL, ADD2, UBN2, ICOSLG, GPRC5A, ZNF444, STMN3, SLC38A7, NTN1, EFNA3, HMX1, PHYKPL, SSPN, TMEM63C, GNG3,
SLC29A2, C1QTNF6, KLF13, ABL1, SMIM7, POLR2J3, UBE2V1, VSIR, KIAA0513, XRCC3, PITPNA, VWA1, ACTR3B, EEF1A1, PTPN14, ACVR1B, ZNF70, C1orf226, EPHB2, RASGRP3, ATG13, PROSER2, KCND3, ZFP91, CNNM4,
CHAC1, POLD3, PARP11, TNRC6B, CBS, GPR107, SIX3, DNM2, METTL6, CD207, ARID1A, UPK2, CALML3, MIDN, YWHAG, TLE3, UNC5B, PRX

Weak evidence from PAR-CLIP, PMID 23708386 (1):
- UCP2 (uncoupling protein 2)

Weak evidence from PAR-CLIP, PMID 24398324 (3):
SRCAP, TERB2, USH1G

Weak evidence from PAR-CLIP, PMID 26701625 (61):
- RPL13A (ribosomal protein L13a)
- MSN (moesin)
- NBL1 (NBL1, DAN family BMP antagonist)
- KANK2 (KN motif and ankyrin repeat domains 2)
- DCAF11 (DDB1 and CUL4 associated factor 11)
- RAB5B (RAB5B, member RAS oncogene family)
- YWHAZ (tyrosine 3-monooxygenase/tryptophan 5-monooxygenase activation protein zeta)
- SCAMP4 (secretory carrier membrane protein 4)
- ING4 (inhibitor of growth family member 4)
- PPP1R18 (protein phosphatase 1 regulatory subunit 18)
- FAM53C (family with sequence similarity 53 member C)
- PLXNB1 (plexin B1)
- S100A16 (S100 calcium binding protein A16)
- RNF187 (ring finger protein 187)
- TRIR (telomerase RNA component interacting RNase)
- FZD7 (frizzled class receptor 7)
- GTF2F1 (general transcription factor IIF subunit 1)
- CERS2 (ceramide synthase 2)
- INTS3 (integrator complex subunit 3)
- MICOS10-NBL1 (MICOS10-NBL1 readthrough)
- MSI2 (musashi RNA binding protein 2)
- FKBP8 (FKBP prolyl isomerase 8)
- TRMU (tRNA mitochondrial 2-thiouridylase)
- SSU72 (SSU72 homolog, RNA polymerase II CTD phosphatase)
- NFIC (nuclear factor I C)
- EIF4G1 (eukaryotic translation initiation factor 4 gamma 1)
- GMEB2 (glucocorticoid modulatory element binding protein 2)
- AP2M1 (adaptor related protein complex 2 subunit mu 1)
- KCNH2 (potassium voltage-gated channel subfamily H member 2)
- LMNB2 (lamin B2)
- IER3 (immediate early response 3)
- NHERF1 (NHERF family PDZ scaffold protein 1)
- PKM (pyruvate kinase M1/2)
- CELF1 (CUGBP Elav-like family member 1)
- COL1A1 (collagen type I alpha 1 chain)
- CAMTA2 (calmodulin binding transcription activator 2)
- CHERP (calcium homeostasis endoplasmic reticulum protein)
- HNRNPUL1 (heterogeneous nuclear ribonucleoprotein U like 1)
- NDRG1 (N-myc downstream regulated 1)
- ADAMTSL1 (ADAMTS like 1)
- PIP4K2C (phosphatidylinositol-5-phosphate 4-kinase type 2 gamma)
- HPCAL1 (hippocalcin like 1)
- WBP2 (WW domain binding protein 2)
- KDM2A (lysine demethylase 2A)
- EIF5A2 (eukaryotic translation initiation factor 5A2)
- RHBDF2 (rhomboid 5 homolog 2)
- HMGA1 (high mobility group AT-hook 1)
- NPLOC4 (NPL4 homolog, ubiquitin recognition factor)
- CBL (Cbl proto-oncogene)
- MLF2 (myeloid leukemia factor 2)
- SNX11 (sorting nexin 11)
- ARL2 (ARF like GTPase 2)
- HIC2 (HIC ZBTB transcriptional repressor 2)
- NECTIN1 (nectin cell adhesion molecule 1)
- TPD52L2 (TPD52 like 2)
- LGALS3BP (galectin 3 binding protein)
- SOCS7 (suppressor of cytokine signaling 7)
- NTSR1 (neurotensin receptor 1)
- TGFBR3L (transforming growth factor beta receptor 3 like)
- CD44 (CD44 molecule (IN blood group))
- CDK6 (cyclin dependent kinase 6)

Weak evidence from PAR-CLIP, PMID 27292025 (9):
GRHL2 POTEG CXCL5 TMEM184B EIF4EBP2 KLK4 GIPC1 POTEM ZDHHC9
